iCstr1197FB23 (BioModels MODEL2304270003): Glycerophospholipid metabolism
Organism: Corynebacterium striatum
2 reactions and 2 genes.

- Dihydroxyacetone phosphate + H+ + NADH ⇌ Glycerol 3-phosphate + NAD+ in the default. Glycerol 3 phosphate dehydrogenase  NAD (EC 1.1.1.8, 1.1.1.94), encoded by I6J27_10065.
- Sn-Glycero-3-phosphoethanolamine + H2O → Ethanolamine + Glycerol 3-phosphate + H+ in the default. Glycerophosphodiester phosphodiesterase (Glycerophosphoethanolamine) (EC 3.1.4.2, 3.1.4.46), encoded by I6J27_04065.